Listeria monocytogenes 10403S: enzymatic reactions outside pathways, EC 1.10

Source: 10403s_RastCyc

Reactions:
- 2 ubiquinol [in] + oxygen [in] => 2 ubiquinone [in] + 2 H2O [in] (EC 1.10.3.11; RXN-12352)
   enzyme: Cytochrome d ubiquinol oxidase subunit II (EC 1.10.3.-), encoded by LMRG_01979; located in plasma membrane (sensu Gram-positive Bacteria)
   enzyme: Cytochrome d ubiquinol oxidase subunit I (EC 1.10.3.-), encoded by LMRG_01978; located in plasma membrane (sensu Gram-positive Bacteria)
- 2 ubiquinol-8 + oxygen <=> 2 ubiquinone-8 + 2 H2O (EC 1.10.2; CYT-UBIQUINOL-OXID-RXN)
   enzyme: Cytochrome d ubiquinol oxidase subunit II (EC 1.10.3.-), encoded by LMRG_01979; located in plasma membrane (sensu Gram-positive Bacteria)
   enzyme: Cytochrome d ubiquinol oxidase subunit I (EC 1.10.3.-), encoded by LMRG_01978; located in plasma membrane (sensu Gram-positive Bacteria)
